Text mining of the figure suggests these Homo sapiens genes: SESN2, CASTOR1, FLCN, RHEB

Caption: In the absence of the appropriate signals, mTORC1 is not localized to the lysosome by RagA/B-RagC/D and therefore not allosterically activated by Rheb. Inhibitory GAPs for the RagA/B and Rheb GTPases – GATOR1 and TSCC, respectively – act on their targets, while FLCN-FNIP activates RagC/D. In the presence of amino acids and key metabolites, SESN2 and CASTOR1 dissociate from GATOR2, enabling it to inhibit GATOR1 through an as-yet incompletely described mechanism, while SAMTOR dissociates from GATOR1-KICSTOR and may enable recognition of GATOR1 by GATOR2. In the absence of external stresses, such as DNA damage, low cellular energy status and reactive oxygen species production, as well as positive growth factor signaling, TSCC-mediated Rheb inhibition is relieved by posttranslational modifications of the integrator complex, which likely lead to dispersion of TSCC from the lysosome surface. Both the Rag heterodimer and Rheb GTPases can now cooperatively activate mTORC1 to stimulate biogenesis.
Paper: Signal integration in the (m)TORC1 growth pathway. Kailash Ramlaul, et al. Front Biol (Beijing). ;13(4):237-262. PMC7116063, F1
Pathway figure: Signal integration in the (m)TORC1 growth pathway
